2-deoxy-D-ribose 1-phosphate degradation in Microcystis aeruginosa (strain NIES-843 / IAM M-2473)

Class: Carbohydrate degradation

Sub-pathway: D-glyceraldehyde 3-phosphate and acetaldehyde from 2-deoxy-alpha-D-ribose 1-phosphate
Step 2 of 2: Deoxyribose-phosphate aldolase, gene deoC (MAE_61230), UniProt B0JK91, EC 4.1.2.4
  2-deoxy-D-ribose 5-phosphate = D-glyceraldehyde 3-phosphate + acetaldehyde [RHEA:12821]
  Location: Cytoplasm
  Evidence for the pathway: by sequence model
